Reaction: protein-N(pi)-phosphohistidine:sugar phosphotransferase
KEGG reaction R03076

## Equation
Protein N(pi)-phospho-L-histidine + Sugar <=> Protein histidine + Sugar phosphate

## Compounds
Protein histidine (C00615, C7H8N4O2R2)
Sugar phosphate (C00934)
Protein N(pi)-phospho-L-histidine (C04261, C7H9N4O5PR2)
Sugar (C11477)

## Substrate-product pairs
Protein histidine / Protein N(pi)-phospho-L-histidine (RC03206)

## Comment
general reaction
